Receptor: CRABP2+RARA+RXRA
Organism: Homo sapiens

Ligands in cell-cell communication lists:
1. ALDH1A1 (Aldehyde dehydrogenase 1A1): listed by OmniPath ligrecextra
2. ALDH1A2 (Retinal dehydrogenase 2): listed by OmniPath ligrecextra
3. ALDH1A3 (Retinaldehyde dehydrogenase 3): listed by OmniPath ligrecextra